Left side:
- hexadecanoate: CHEBI:7896; formula C16H31O2, charge -1; SMILES CCCCCCCCCCCCCCCC(=O)[O-]
- NADH [NADH(2−)]: CHEBI:57945; formula C21H27N7O14P2, charge -2; SMILES NC(=O)C1=CN([C@@H]2O[C@H](COP(=O)([O-])OP(=O)([O-])OC[C@H]3O[C@@H](n4cnc5c(N)ncnc54)[C@H](O)[C@@H]3O)[C@@H](O)[C@H]2O)C=CC1
- 2 x H(+) [hydron]: CHEBI:15378; formula H, charge 1; SMILES [H+]
Right side:
- hexadecanal: CHEBI:17600; formula C16H32O, charge 0; SMILES CCCCCCCCCCCCCCCC=O
- NAD(+) [NAD(1−)]: CHEBI:57540; formula C21H26N7O14P2, charge -1; SMILES NC(=O)c1ccc[n+]([C@@H]2O[C@H](COP(=O)([O-])OP(=O)([O-])OC[C@H]3O[C@@H](n4cnc5c(N)ncnc54)[C@H](O)[C@@H]3O)[C@@H](O)[C@H]2O)c1
- H2O [water]: CHEBI:15377; formula H2O, charge 0; SMILES O
Reaction SMILES (left to right): CCCCCCCCCCCCCCCC(=O)[O-].NC(=O)C1=CN([C@@H]2O[C@H](COP(=O)([O-])OP(=O)([O-])OC[C@H]3O[C@@H](N4C=NC5=C4N=CN=C5N)[C@H](O)[C@@H]3O)[C@@H](O)[C@H]2O)C=CC1.[H+].[H+]>>[H]C(=O)CCCCCCCCCCCCCCC.NC(=O)C1=CC=C[N+]([C@@H]2O[C@H](COP(=O)([O-])OP(=O)([O-])OC[C@H]3O[C@@H](N4C=NC5=C4N=CN=C5N)[C@H](O)[C@@H]3O)[C@@H](O)[C@H]2O)=C1.[H]O[H]
Status: approved, chemically balanced.

Enzymes curated in Swiss-Prot (18 proteins, 8 organisms):
- Homo sapiens (Human): ALDH3A1, Aldehyde dehydrogenase 3A1 (P30838; by similarity); ALDH3B1, Aldehyde dehydrogenase family 3 member B1 (P43353; physiological direction right-to-left; experimental; PMID:23721920); ALDH3B2, Aldehyde dehydrogenase family 3 member B2 (P48448; physiological direction left-to-right; by similarity); ALDH3A2, Aldehyde dehydrogenase family 3 member A2 (P51648; experimental; PMID:18035827, PMID:22633490)
- Mus musculus (Mouse): Aldh3b2, Aldehyde dehydrogenase family 3 member B2 (E9Q3E1; physiological direction left-to-right; experimental; PMID:25286108); Aldh3b3, Aldehyde dehydrogenase family 3 member B3 (J3QMK6; experimental; PMID:25286108); Aldh3a1, Aldehyde dehydrogenase 3A1 (P47739; physiological direction right-to-left; experimental; PMID:25286108); Aldh3a2, Aldehyde dehydrogenase family 3 member A2 (P47740; experimental; PMID:25286108); Aldh3b1, Aldehyde dehydrogenase family 3 member B1 (Q80VQ0; physiological direction left-to-right; experimental; PMID:25286108)
- Saccharomyces cerevisiae (strain ATCC 204508 / S288c) (Baker's yeast): HFD1, Fatty aldehyde dehydrogenase HFD1 (Q04458; physiological direction right-to-left; experimental; PMID:22633490)
- Bos taurus (Bovine): ALDH3A1, Aldehyde dehydrogenase 3A1 (P30907; by similarity); ALDH3B1, Aldehyde dehydrogenase family 3 member B1 (Q1JPA0; physiological direction right-to-left; by similarity)
- Canis lupus familiaris (Dog) (Canis familiaris): ALDH3A1, Aldehyde dehydrogenase 3A1 (A3RF36; by similarity)
- Macaca fascicularis (Crab-eating macaque) (Cynomolgus monkey): ALDH3A2, Aldehyde dehydrogenase family 3 member A2 (Q60HH8; by similarity)
- Pongo abelii (Sumatran orangutan) (Pongo pygmaeus abelii): ALDH3A2, Aldehyde dehydrogenase family 3 member A2 (Q5RF60; by similarity)
- Rattus norvegicus (Rat): Aldh3a1, Aldehyde dehydrogenase 3A1 (P11883; by similarity); Aldh3a2, Aldehyde dehydrogenase family 3 member A2 (P30839; by similarity); Aldh3b1, Aldehyde dehydrogenase family 3 member B1 (Q5XI42; physiological direction right-to-left; by similarity)

Literature: PMID:18035827, PMID:25047030, PMID:25286108, PMID:22633490

These participants make up RHEA:33739: hexadecanoate + NADH + 2 H(+) = hexadecanal + NAD(+) + H2O
Gene Ontology function: GO:0050061 long-chain fatty aldehyde dehydrogenase (NAD+) activity
Cross-references: Reactome R-HSA-6808464.5; Reactome R-HSA-5696080.5; MetaCyc RXN-16655; KEGG R01704
Specific form of: a long-chain fatty aldehyde + NAD(+) + H2O = a long-chain fatty acid + NADH + 2 H(+) (RHEA:10652)
